Relations of Homo sapiens ACTBL2 in Comparative Toxicogenomics Database, through Pathway Commons
This database curates links between chemicals and genes. Its gene-to-gene pairs are inferred by rule, often only because both genes are linked to the same chemical, so the cited papers may not show a direct effect.

ACTBL2 has its expression controlled by ESR1 [PMID 20884965]; TGFB1 [PMID 30165855].
ACTBL2 is affected by (-)-epigallocatechin 3-gallate [PMID 31195006]; 17beta-estradiol [PMID 22574217, 30165855]; 2,2',4,4'-Tetrabromodiphenyl ether [PMID 31675489]; 2,4,6-tribromophenol [PMID 31675489]; 3,3',5,5'-tetrabromobisphenol A [PMID 31675489]; BKM120 [PMID 36139627]; Lactic Acid [PMID 30851411]; N-methyl-4-phenylpyridinium [PMID 24675778]; Resveratrol [PMID 23557933]; benzatropine [PMID 34122009]; benzo[a]pyrene [PMID 27901495, 32234424]; bis(2-ethylhexyl) phthalate [PMID 31163220]; bisphenol A [PMID 31629898, 31675489, 32145629, 33376534]; cadmium dichloride [PMID 24527689]; caffeine [PMID 31195006]; clozapine [PMID 34122009]; decabromodiphenyl ether [PMID 31675489]; dopamine [PMID 24675778]; genistein [PMID 20884965]; ivermectin [PMID 32959892]; methylisothiazolinone [PMID 31629900]; phenol red [PMID 31629898]; retinoid [PMID 28886987]; sodium arsenite [PMID 34032870]; sotorasib [PMID 36139627].
ACTBL2 is affected by trametinib [PMID 36139627]; zoledronic acid [PMID 24714768].